A lipid-related gene of Rattus norvegicus (LIPID MAPS Proteome Database).

EC Number: 1.1.1.300;
Summary: human homolog oxidizes all-trans retinol to all-trans retinal using NADP as its prefered cofactor; involved in the photic visual cycle [RGD, Feb 2006]
Catalytic Activity: All-trans-retinol + NADP(+) = all-trans- retinal + NADPH.
Function: Retinol dehydrogenase with a clear preference for NADP. Converts all-trans-retinol to all-trans-retinal
Pathway: Cofactor metabolism; retinol metabolism.
Similarity: Belongs to the short-chain dehydrogenases/reductases (SDR) family
Subcellular Location: Microsome membrane ; Single- pass membrane protein . Endoplasmic reticulum membrane ; Single-pass membrane protein .
Tissue Specificity: Detected in retina, entire eyecups and in liver (at protein level)
KEGG pathways: Metabolic pathways; Retinol metabolism
Reactome pathways: Disease; Diseases associated with visual transduction; Signal Transduction; The canonical retinoid cycle in rods (twilight vision); Visual phototransduction
GO function: NADP-retinol dehydrogenase activity (IDA); retinol dehydrogenase activity (IMP)
GO process: bud elongation involved in lung branching (IEA); ear development (IEA); embryonic camera-type eye development (IEA); embryonic forelimb morphogenesis (IEA); embryonic viscerocranium morphogenesis (IEA); gonad development (IEA); in utero embryonic development (IEA); metanephros development (IEA); neural crest cell development (IEA); nose development (IEA); primary lung bud formation (IEA); retinal metabolic process (IDA); retinoic acid biosynthetic process (IEA); visual perception (IEA)
GO component: cell body (IDA); endoplasmic reticulum (IEA); integral component of membrane (IEA)
Domains: Glucose/ribitol dehydrogenase; NAD(P)-binding domain; Short-chain dehydrogenase/reductase SDR; Short-chain dehydrogenase/reductase, conserved site

Together, these records describe Rdh10, retinol dehydrogenase 10 (all-trans) (Rattus norvegicus).